Category: Exudative vitreoretinopathy 1
Organism: Homo sapiens
Source: DisGeNet, disease

Members (6):
CTNNB1, FZD4, LRP5, NDP, TSPAN12, ZNF408